1,2-epoxy-3,4-dihydroxy-1,2,3,4-tetrahydrobenzo(c)phenanthrene
Cricetulus griseus, Comparative Toxicogenomics Database, MeSH C090203

1,2-epoxy-3,4-dihydroxy-1,2,3,4-tetrahydrobenzo(c)phenanthrene results in increased mutagenesis of gene:
- DHFR (PMID 1465420)
- HPRT1 (PMID 8706010)
